Reaction: hydrogencarbonate (MNXM1094693) [side 1] + 2,4-dinitrophenyl-S-glutathione (MNXM1101886) [side 1] + prostaglandin D2 (MNXM1105793) [side 2] = hydrogencarbonate (MNXM1094693) [side 2] + 2,4-dinitrophenyl-S-glutathione (MNXM1101886) [side 2] + prostaglandin D2 (MNXM1105793) [side 1]
Mass and charge balanced. Transport between compartments.
Compounds:
- hydrogencarbonate (MNXM1094693; chebi:17544), CHO3, charge -1, SMILES [H]OC(=O)[O-]
- 2,4-dinitrophenyl-S-glutathione (MNXM1101886; chebi:133977), C16H18N5O10S, charge -1, SMILES [NH3+][C@@H](CCC(=O)N[C@@H](CSC1=C([N+](=O)[O-])C=C([N+](=O)[O-])C=C1)C(=O)NCC(=O)[O-])C(=O)[O-]
- prostaglandin D2 (MNXM1105793; chebi:57406), C20H31O5, charge -1, SMILES CCCCC[C@H](O)/C=C/[C@H]1C(=O)C[C@H](O)[C@@H]1C/C=C\CCCC(=O)[O-]

The same reaction in each source database:
- BiGG: Bicarbonate [extracellular] + Prostaglandin D2 [cytosol] + S-glutathionyl-2-4-dinitrobenzene [extracellular] = Bicarbonate [cytosol] + Prostaglandin D2 [extracellular] + S-glutathionyl-2-4-dinitrobenzene [cytosol]

Names: Resistance-Nodulation-Cell Division (RND)
EC numbers: 2.A.60.1.5
Source identifiers: BiGG r2279
MetaNetX MNXR106176
